Organism: Homo sapiens

Ligands in cell-cell communication lists:
1. C3 (Complement C3): listed by OmniPath ligrecextra

Receptor: IFITM2
Protein name: Interferon-induced transmembrane protein 2